EC 2.7.1.137: phosphatidylinositol 3-kinase (BRENDA) (part 4 of 10)
Reaction: ATP + 1-phosphatidyl-1D-myo-inositol = ADP + 1-phosphatidyl-1D-myo-inositol 3-phosphate
Function in Homo sapiens: physiological function (the Class III phosphoinositide 3-kinase Vps34 (vacuolar protein sorting 34) plays important roles in endocytic trafficking, macroautophagy, phagocytosis, cytokinesis and nutrient sensing. Vps34 acts in a complex with a probable pseudokinase, Vps15, and signals to downstream effectors through the production of phosphatidylinositol 3-phosphate (PI[3]P). This lipid supplies a binding site for proteins containing appropriate lipid-binding domains, e.g. FYVE [Fab1, YOTB, Vac1, EEA1 (early endosomal antigen 1)] and PX (Phox homology) domain. Vps34 is recruited by the binding of the WD40 domain of Vps15 to activated Rab5. Production of PI[3]P synergizes with Rab5 in the recruitment of EEA1 and Rabenosyn5 to drive endosomal tethering and fusion. Vps34-Vps15 also binds to Rab7 in late endosomess. Vps34 acts in tetrameric complexes containing Vps15, Beclin-1 and either Atg14 (Vps34 complex I) or UVRAG (Vps34 complex II). Vps34 acts by producing PI[3]P in intracellular membranes. Vps34 regulates the fusion and maturation of Rab5-positive early endosomes (EE) and their maturation into Rab7-positive late endosomes (LE). PI[3]P produced by Vps34 recruits the retromer complex, which mediates endosome to Golgi retrograde trafficking, and the ESCRT complex, which produces ILVs in multivesicular bodies (MVB). Vps34 is recruited to phagosomes after sealing to direct phagosomal maturation. It functions in the endoplasmic reticulum and in maturing autophagosomes, where it drives autophagosomal initiation and maturation. Vps34 is required for the function of the retromer complex, which drives the retrograde trafficking of endocytic cargo to the Golgi. Mechanisms of Vps34 regulation, e.g. by phosphorylation under nutrient-replete conditions or during growth factor stimulation. Vps34 can act as an upstream regulator of mTORC1 regulation) [Backer 2016]
Localisation in Homo sapiens: cytoplasm (in quiescent cells, PI3-kinase is distributed through the cytoplasm, although a portion is present in the nucleus, following stimulation with IL-1, PI3-kinase is redistributed, increasing in the nuclear compartment. PI3-kinase translocation to the nucleus upon IL-1R activation is an early event in IL-1 signaling mechanism, and may be involved in transcriptional activation) [Bavelloni 1999]; nucleus (in quiescent cells, PI3-kinase is distributed through the cytoplasm, although a portion is present in the nucleus, following stimulation with IL-1, PI3-kinase is redistributed, increasing in the nuclear compartment. PI3-kinase translocation to the nucleus upon IL-1R activation is an early event in IL-1 signaling mechanism, and may be involved in transcriptional activation) [Bavelloni 1999]; cytosol (cytosol is partly associated with the cytoskeletal filaments) [Zini 1996]; nucleus (in interchromatin domains, in stable association with inner nuclear matrix components) [Zini 1996]; enzyme and free or anchored glycosylated substrate meet in the submembrane space [Jones 2005]; membrane [Liu 2010, Wu 2009, Kinoshita 2008, Itakura 2008]; PI3K associates with E-cadherin and part of the E-cadherin signaling complex, which is intergrated into the plasma membrane, complex formation, overview [Rivard 2009]; plasma membrane [Lau 2008]; microsome [Ayral-Kaloustian 2009]; endosome [Itakura 2008, Backer 2016]; Atg14 is present on autophagic isolation membranes [Itakura 2008]; UVRAG primarily associates with Rab9-positive endosomes [Itakura 2008]; vacuole [Venkatareddy 2016]; endoplasmic reticulum [Backer 2016]; phagosome [Backer 2016]
Source tissue in Homo sapiens: leukocyte (p110delta is exclusively found in leukocytes) [Vanhaesebroeck 1997]; cell culture (carcinoma-derived A431 cells) [Arcaro 2000]; cell culture (U937 monocyte) [Arcaro 1998]; cell culture (U937 monocytes) [Arcaro 1998]; monocyte [Arcaro 1998, Herrera-Velit 1996, Chan 2009]; monocyte (U937 monocyte) [Arcaro 1998]; cell culture (osteosarcoma Saos-2 cells) [Bavelloni 1999]; B-lymphocyte [Beckwith 1996, Marshall 2002, Liu 2010]; cell culture (B lymphoma cell line) [Beckwith 1996]; leukocyte [Chantry 1997, Lau 2008, Marwick 2010]; leukocyte (isoform P110d) [Chantry 1997]; lymphocyte [Chantry 1997]; lymphoid tissue [Chantry 1997]; cell culture (breast cancer cells) [Hardy 2000]; cell culture (HL-60 cells) [Hauert 2002]; neutrophil [Knall 1996, Pellegatta 1998, Popa-Nita 2007, McLaughlin 2008]; muscle (airway smooth muscle cells) [Krymskaya 1999]; colon (colorectal tumors exhibit enhanced PI 3-kinase activity compared with normal colonic mucosa) [Phillips 1998]; colonic mucosa (colorectal tumors exhibit enhanced PI 3-kinase activity compared with normal colonic mucosa) [Phillips 1998]; adipocyte [Rondinone 2000]; endothelium (umbilical vein endothelial cells) [Yu 1999]; marrow cell [Zhou 2001]; cell culture (osteosarcoma sensitive and multidrug-resistant Saos-2 cells) [Zini 1996]; breast [Rozycka 1998]; leukocyte (isozyme Ia gamma) [Anderson 2003]; isozymes Ia alpha and Ia beta are widely expressed in tissues [Anderson 2003]; JURKAT cell [Curnock 2003]; U-251 cell (glioblastoma cell) [Johnson 2006, Zeng 2006]; skeletal muscle (insulin-stimulated insulin receptor substrate-2-associated phosphatidylinositol 3-kinase activity is enhanced in human skeletal muscle after exercise) [Howlett 2006]; SGC-7901 cell [Xing 2008, Pan 2007]; neutrophil (short-term spikes of modest heat abrogate antineutrophil cytoplasmic autoantibody-induced activation of neutrophils via inhibition of PI 3-kinase/Akt signaling) [von Vietinghoff 2007]; HUVEC cell [Liu 2008, Schnell 2008]; T-98G cell [Terragni 2008]; glioblastoma cell (primary glioblastoma) [Opel 2008]; ovarian serous adenocarcinoma cell line (KF, KFTx, SHIN-3, KOC-2S, and SK-OV-3. Simultaneous inhibition of the mitogen-activated protein kinase kinase and phosphatidylinositol 3-kinase pathways enhances sensitivity to paclitaxel in ovarian carcinoma) [Kawaguchi 2007]; chondrocyte [Qureshi 2007]; breast cancer cell (ER-positive breast cancer cells (UMB-1Ca) are grown as tumors in ovariectomized athymic nude mice) [Sabnis 2007]
Source tissue in Homo sapiens: HSC-2 cell [Uchida 2007, Iwase 2007]; NA cell [Uchida 2007]; oral squamous cell carcinoma cell line (HSC-2) [Iwase 2007]; HaCaT cell [Tsoyi 2008]; keratinocyte cell line (HaCaT) [Tsoyi 2008]; HEK-293 cell [Tzatsos 2007]; HK-2 cell [Havasi 2008]; HT-2 cell [Lindemann 2008]; endothelial cell [Mostefai 2008, Rivard 2009]; thyroid gland (ATCC CRTL-1486) [Ren 2007]; carcinoma cell [Howes 2007, Eichhorn 2008]; U-87MG cell [Howes 2007, Ayral-Kaloustian 2009]; prostate cancer cell line (PC3M) [Maira 2008]; breast cancer cell line [Wang 2007]; lung cancer cell line [Wang 2007]; colonic adenocarcinoma cell [Mitchell 2007]; muscle [Ding 2008]; T-lymphocyte [Liu 2010]; LNCaP cell [Sarveswaran 2009]; prostate cancer cell line [Sarveswaran 2009]; breast cancer cell [Eichhorn 2008]; BT-474 cell [Eichhorn 2008]; SK-BR-3 cell (a cell line overexpressing the HER2/c-erb-2 gene product) [Eichhorn 2008]; brain [Baryawno 2010]; medulloblastoma cell [Baryawno 2010]; leukemia cell [Montenegro 2009]; MV4-11 cell [Montenegro 2009]; TF-1 cell [Montenegro 2009]; AGS cell [Kang 2010]; gastric cancer cell [Kang 2010]; MKN-28 cell [Kang 2010]; MKN-45 cell [Kang 2010]; MKN-74 cell [Kang 2010]; SNU-16 cell [Kang 2010]; SNU-216 cell [Kang 2010]; SNU-5 cell [Kang 2010]; SNU-638 cell [Kang 2010]; enterocyte [Rivard 2009]; epidermis [Rivard 2009]; epithelium [Rivard 2009]; keratinocyte [Rivard 2009]; mammary gland [Rivard 2009]; artery [Kinoshita 2008]; vascular smooth muscle cell [Kinoshita 2008]; colonic cancer cell [Wang 2009, Hu 2008]; HCT-116 cell (HCT-116 cells are heterozygous for gain of function mutant PIK3CA H1047R) [Wang 2009]; granulocyte [Scholl 2008]; NB-4 cell (a promyelocytic leukemia cell line, expression of different PI3K isoforms during granulocyte differentiation of NB4 cells induced by all-trans-retinoic acid, 9-cis-retinoic acid or retinoic acid receptor agonists, overview) [Scholl 2008]; BEAS-2B cell [Lau 2008]; epithelium (airway, primary cells) [Lau 2008]; A-498 cell [Ayral-Kaloustian 2009]; HT-29 cell [Ayral-Kaloustian 2009, Hu 2008]; liver [Ayral-Kaloustian 2009]; adipocyte (primary, obtained from subcutaneous tissue biopsies performed on two lean non-diabetic male subjects) [Pereira 2008]; HeLa cell [Itakura 2008, Wu 2010b]; ARPE-19 cell [Fernandes 2009]; retinal pigment epithelium cell line [Fernandes 2009]; FTC-133 cell (primary tumor cell line) [Hu 2008]; FTC-236 cell (nodal metastasis cell line) [Hu 2008]; thyroid cancer cell [Hu 2008]
Source tissue in Homo sapiens: A-549 cell [Akashi 2009]; MCF-7 cell [Karam 2012, Zheng 2010]; HEK-293T cell [Wu 2010b]; podocyte [Venkatareddy 2016]; thyroid carcinoma cell (anaplastic and follicular thyroid carcinoma) [Burrows 2016]
Post-translational modification in Homo sapiens: phosphoprotein (for Vps34, phosphorylation sites within the C2 domain are inhibitory (Thr159, Thr163 and Ser165) as is phosphorylation of Thr668 in the kinase domain. Activating phosphorylation sites are in the C2-helical linker (Tyr231) or in the kinase domain (Tyr310 and Thr667). Inhibitory phosphorylation sites in Atg14 (Ser3, Ser223, Ser233, Ser383 and Ser440) are spread throughout the proteins. Ser90 phosphorylation regulates Vps34 activity) [Backer 2016]
Variants in Homo sapiens: the Arg409Gln p85a subunit of a natural variant is associated with lower insulin-stimulated phosphoinositide 3-kinase activity compared with wild-type, 15% reduction. The recruitment of Arg409Gln p85a into phosphotyrosine complexes is not significantly impaired. The impaired phosphoinositide 3-kinase activity of the Arg409Gln mutant suggests that it could contribute to the insulin resistance seen in this family. The Met326Ile p85a variant appears to have no functional effect on the insulin-stimulated phosphoinositide 3-kinase activity [Baynes 2000]; C838C/I848A (site-directed mutagenesis, 10% activity compared to the wild-type enzyme) [Alaimo 2005]; C838I/I848A (site-directed mutagenesis, below 10% activity compared to the wild-type enzyme) [Alaimo 2005]; C838L/I848A (site-directed mutagenesis, highly reduced activity, 0.1% compared to the wild-type enzyme) [Alaimo 2005]; I848A (site-directed mutagenesis, mutation of a catalytic subunit p110 residue, highly reduced activity, 1% compared to the wild-type enzyme) [Alaimo 2005]; I848G (site-directed mutagenesis, mutation of a catalytic subunit p110 residue, highly reduced activity, 0.1% compared to the wild-type enzyme) [Alaimo 2005]; activating mutations of the enzyme are often identified at high frequency in several types of cancer [Alaimo 2005]; Y836A (site-directed mutagenesis, completely inactive p110alpha mutant) [Alaimo 2005]; Y836D (site-directed mutagenesis, completely inactive p110alpha mutant) [Alaimo 2005]; Y836G (site-directed mutagenesis, completely inactive p110alpha mutant) [Alaimo 2005]; Y836H (site-directed mutagenesis, completely inactive p110alpha mutant) [Alaimo 2005]; Y836L (site-directed mutagenesis, completely inactive p110alpha mutant) [Alaimo 2005]; Y836M (site-directed mutagenesis, completely inactive p110alpha mutant) [Alaimo 2005]; Y836T (site-directed mutagenesis, completely inactive p110alpha mutant) [Alaimo 2005]; cancer specific mutation of p110a [Vogt 2007]; PI 3-kinase activity is not affected by Nrf2 knockdown. Overexpression of DELTAp85 inhibits the enzyme [Ding 2008]; E545K (a dominant activating mutation of the catalytic subunit PIK3CA that is prevalent in breast cancer and confers resistance to lapatinib, lapatinib effectively inhibits the transactivation of EGFR and HER2 by IGF-I signaling) [Eichhorn 2008]; H1047R (a dominant activating mutation of the catalytic subunit PIK3CA that is prevalent in breast cancer and confers resistance to lapatinib, lapatinib effectively inhibits the transactivation of EGFR and HER2 by IGF-I signaling) [Eichhorn 2008]
Variants in Homo sapiens: deregulation of the PI3K pathway, either through loss-of-function mutations in PTEN or dominant activating mutations in PIK3CA, leads to lapatinib resistance, which can be effectively reversed by NVP-BEZ235. Constitutive activation of the PI3K pathway decreases sensitivity to trastuzumab and lapatinib, overview [Eichhorn 2008]; identification of hot-spot mutations in gene PIK2CA encoding the catalytic subunit p110alpha of PI3K, gain-of-function mutations allowing the mutant enzyme to constitutvely activate AKT signaling and induce oncogenic transformation in vitro and in vivo, the mutations lead to exchanges in the helical and kinase domains, overview. The gain of function induced by helical domain mutations require RAS-Gtp binding, while the kinase domain mutation is active in absence of RAS-Gtp binding, but depends on the interaction with p85, moleculr mechanisms, overview [Zhao 2010]; a mutant with a deletion in the binding site of the p110 catalytic subunit is dominant negative [Rivard 2009]; H1047R (HCT-116 cells are heterozygous for gain of function mutant PIK3CA catalytic subunit) [Wang 2009]; RNA interference-mediated knockdown of Ron kinase in a highly tumorigenic colon cancer HCT116 cell line leads to reduced proliferation as compared with the control cells and inhibits mutant phosphatidylinositol 3-kinase, phenotype, overview. Ron kinase knockout reduces metastasis in diverse human cancer cell lines, overview [Wang 2009]; silencing by siRNA-mediated knockdown of Atg14 in HeLa cells suppresses autophagosome formation [Itakura 2008]; silencing by siRNA-mediated knockdown of UVRAG in HeLa cells suppresses autophagosome formation [Itakura 2008]; D743N (kinase-dead catalytic loop mutant) [Zheng 2010]; L750M (mutation in the ATP-binding pocket. Mutant is less sensitive to inhibition by KU55933 than wild-type, mutant is similarly sensitive to inhibition by LY294002 as wild-type) [Zheng 2010]; G373R (naturally occuring mutation in gene PIK3R2 involved in bilateral perisylvian polymicrogyria) [Mirzaa 2015]; K376E (naturally occuring mutation in gene PIK3R2 involved in bilateral perisylvian polymicrogyria) [Mirzaa 2015]; determmination of constitutional and mosaic mutations of the phosphoinositide-3-kinase regulatory subunit, PIK3R2, in perisylvian polymicrogyria, genotying, targeted screening of gene PIK3R2 from 118 subjects, overview. Constitutional and mosaic mutations in the PIK3R2 gene are associated with developmental brain disorders ranging from BPP with a normal head size to the MPPH syndrome [Mirzaa 2015]

References:
[Vanhaesebroeck 1997] Vanhaesebroeck, B.; Welham, M.J.; Kotani, K.; Stein, R.; Warne, P.H.; Zvelebil, M.J.; Higashi, K.; Volinia, S.; Downward, J.; Waterfield, M.D. P110delta, a novel phosphoinositide 3-kinase in leukocytes (1997), Proc. Natl. Acad. Sci. USA, 94, 4330-4335.
[Arcaro 2000] Arcaro, A.; Zvelebil, M.J.; Wallasch, C.; Ullrich, A.; Waterfield, M.D.; Domin, J. Class II phosphoinositide 3-kinases are downstream targets of activated polypeptide growth factor receptors (2000), Mol. Cell. Biol., 20, 3817-3830.
[Arcaro 1998] Arcaro, A.; Volinia, S.; Zvelebil, M.J.; Stein, R.; Watton, S.J.; Layton, M.J.; Gout, I.; Ahmadi, K.; Downward, J.; Waterfield, M.D. Human phosphoinositide 3-kinase C2b, the role of calcium and the C2 domain in enzyme activity (1998), J. Biol. Chem., 273, 33082-33090.
[Bavelloni 1999] Bavelloni, A.; Santi, S.; Sirri, A.; Riccio, M.; Faenza, I.; Zini, N.; Cecchi, S.; Ferri, A.; Auron, P.; Maraldi, N.M.; Marmiroli, S. Phosphatidylinositol 3-kinase translocation to the nucleus is induced by interleukin 1 and prevented by mutation of interleukin 1 receptor in human osteosarcoma Saos-2 cells (1999), J. Cell Sci., 112, 631-640.
[Baynes 2000] Baynes, K.C.R.; Beeton, C.A.; Panayotou, G.; Stein, R.; Soos, M.; Hansen, T.; Simpson, H.; O'Rahilly, S.; Shepherd, P.R.; Whitehead, J.P. Natural variants of human p85a phosphoinositide 3-kinase in severe insulin resistance: a novel variant with impaired insulin-stimulated lipid kinase activity (2000), Diabetologia, 43, 321-331.
[Beckwith 1996] Beckwith, M.; Fenton, R.G.; Katona, I.M.; Longo, D.L. Phosphatidylinositol-3-kinase activity is required for the anti-Ig-mediated growth inhibition of a human b-lymphoma cell line (1996), Blood, 87, 202-210.
[Chantry 1997] Chantry, D.; Vojtek, A.; Kashishian, A.; Holtzman, D.A.; Wood, C.; Gray, P.W.; Cooper, J.A.; Hoekstra, M.F. p110delta, a novel phosphatidylinositol 3-kinase catalytic subunit that associates with p85 and is expressed predominantly in leukocytes (1997), J. Biol. Chem., 272, 19236-19241.
[Hardy 2000] Hardy, S.; Langelier, Y.; Prentki, M. Oleate activates phosphatidylinositol 3-kinase and promotes proliferation and reduces apoptosis of MDA-MB-231 breast cancer cells, whereas palmitate has opposite effects (2000), Cancer Res., 60, 6353-6358.
[Hauert 2002] Hauert, A.B.; Martinelli, S.; Marone, C.; Niggli, V. Differentiated HL-60 cells are a valid model system for the analysis of human neutrophil migration and chemotaxis (2002), Int. J. Biochem. Cell Biol., 34, 838-854.
[Herrera-Velit 1996] Herrera-Velit, P.; Reiner, N.E. Bacterial lipopolysaccharide induces the association and coordinate activation of p53/56lyn and phosphatidylinositol 3-kinase in human monocytes (1996), J. Immunol., 156, 1157-1165.
[Knall 1996] Knall, C.; Young, S.; Nick, J.A.; Buhl, A.M.; Worthen, G.S.; Johnson, G.L. Interleukin-8 regulation of the Ras/Raf/mitogen-activated protein kinase pathway in human neutrophils (1996), J. Biol. Chem., 271, 2832-2838.
[Krymskaya 1999] Krymskaya, V.P.; Hoffman, R.; Eszterhas, A.; Kane, S.; Ciocca, V.; Panettieri, R.A., Jr. EGF activates ErbB-2 and stimulates phosphatidylinositol 3-kinase in human airway smooth muscle cells (1999), Am. J. Physiol., 276, L246-L255.
[Marshall 2002] Marshall, A.J.; Krahn, A.K.; Ma, K.; Duronio, V.; Hou, S. TAPP1 and TAPP2 are targets of phosphatidylinositol 3-kinase signaling in B cells: sustained plasma membrane recruitment triggered by the B-cell antigen receptor (2002), Mol. Cell. Biol., 22, 5479-5491.
[Pellegatta 1998] Pellegatta, F.; Chierchia, S.L.; Zocchi, M.R. Functional association of platelet endothelial cell adhesion molecule-1 and phosphoinositide 3-kinase in human neutrophils (1998), J. Biol. Chem., 273, 27768-27771.
[Phillips 1998] Phillips, W.A.; St.Clair, F.; Munday, A.D.; Thomas, R.J.S.; Mitchell, C.A. Increased levels of phosphatidylinositol 3-kinase activity in colorectal tumors (1998), Cancer, 83, 41-47.
[Rondinone 2000] Rondinone, C.M.; Carvalho, E.; Rahn, T.; Manganiello, V.C.; Degerman, E.; Smith, U.P. Phosphorylation of PDE3B by phosphatidylinositol 3-kinase associated with the insulin receptor (2000), J. Biol. Chem., 275, 10093-10098.
[Yu 1999] Yu, Y.; Sato, J.D. MAP kinases, phosphatidylinositol 3-kinase, and p70 S6 kinase mediate the mitogenic response of human endothelial cells to vascular endothelial growth factor (1999), J. Cell. Physiol., 178, 235-246.
[Zhou 2001] Zhou, J.H.; Broussard, S.R.; Strle, K.; Freund, G.G.; Johnson, R.W.; Dantzer, R.; Kelley, K.W. IL-10 inhibits apoptosis of promyeloid cells by activating insulin receptor substrate-2 and phosphatidylinositol 3'-kinase (2001), J. Immunol., 167, 4436-4442.
[Zini 1996] Zini, N.; Ognibene, A.; Bavelloni, A.; Santi, S.; Sabatelli, P.; Baldini, N.; Scotlandi, K.; Serra, M.; Maraldi, N.M. Cytoplasmic and nuclear localization sites of phosphatidylinositol 3-kinase in human osteosarcoma sensitive and multidrug-resistant Saos-2 cells (1996), Histochem. Cell Biol., 106, 457-464.
[Rozycka 1998] Rozycka, M.; Lu, Y.J.; Brown, R.A.; Lau, M.R.; Shipley, J.M.; Fry, M.J. cDNA cloning of a third human C2-domain-containing class II phosphoinositide 3-kinase, PI3K-C2gamma, and chromosomal assignment of this gene (PIK3C2G) to 12p12 (1998), Genomics, 54, 569-574.
[Alaimo 2005] Alaimo, P.J.; Knight, Z.A.; Shokat, K.M. Targeting the gatekeeper residue in phosphoinositide 3-kinases (2005), Bioorg. Med. Chem., 13, 2825-2836.
[Jones 2005] Jones, D.R.; Paneda, C.; Villar, A.V.; Alonso, A.; Goni, F.M.; Butikofer, P.; Brodbeck, U.; Shepherd, P.R.; Varela-Nieto, I. Phosphorylation of glycosyl-phosphatidylinositol by phosphatidylinositol 3-kinase changes its properties as a substrate for phospholipases (2005), FEBS Lett., 579, 59-65.
[Anderson 2003] Anderson, K.E.; Jackson, S.P. Class I phosphoinositide 3-kinases (2003), Int. J. Biochem. Cell Biol., 35, 1028-1033.
[Curnock 2003] Curnock, A.P.; Ward, S.G. Development and characterization of tetracycline-regulated phosphoinositide 3-kinase mutants: assessing the role of multiple phosphoinositide 3-kinases in chemokine signaling (2003), J. Immunol. Methods, 273, 29-41.
[Johnson 2006] Johnson, E.E.; Overmeyer, J.H.; Gunning, W.T.; Maltese, W.A. Gene silencing reveals a specific function of hVps34 phosphatidylinositol 3-kinase in late versus early endosomes (2006), J. Cell Sci., 119, 1219-1232.
[Zeng 2006] Zeng, X.; Overmeyer, J.H.; Maltese, W.A. Functional specificity of the mammalian Beclin-Vps34 PI 3-kinase complex in macroautophagy versus endocytosis and lysosomal enzyme trafficking (2006), J. Cell Sci., 119, 259-270.
[Howlett 2006] Howlett, K.F.; Sakamoto, K.; Yu, H.; Goodyear, L.J.; Hargreaves, M. Insulin-stimulated insulin receptor substrate-2-associated phosphatidylinositol 3-kinase activity is enhanced in human skeletal muscle after exercise (2006), Metab. Clin. Exp., 55, 1046-1052.
[Vogt 2007] Vogt, P.K.; Kang, S.; Elsliger, M.A.; Gymnopoulos, M. Cancer-specific mutations in phosphatidylinositol 3-kinase (2007), Trends Biochem. Sci., 32, 342-349.
[Xing 2008] Xing, C.; Zhu, B.; Liu, H.; Yao, H.; Zhang, L. Class I phosphatidylinositol 3-kinase inhibitor LY294002 activates autophagy and induces apoptosis through p53 pathway in gastric cancer cell line SGC7901 (2008), Acta Biochim. Biophys. Sin. (Shanghai), 40, 194-201.
[von Vietinghoff 2007] von Vietinghoff, S.; Choi, M.; Rolle, S.; Luft, F.C.; Kettritz, R. Febrile temperatures control antineutrophil cytoplasmic autoantibody-induced neutrophil activation via inhibition of phosphatidylinositol 3-kinase/Akt (2007), Arthritis Rheum., 56, 3149-3158.
[Liu 2008] Liu, P.; Xu, B.; Li, J.; Lu, H. LY294002 inhibits leukemia cell invasion and migration through early growth response gene 1 induction independent of phosphatidylinositol 3-kinase-Akt pathway (2008), Biochem. Biophys. Res. Commun., 377, 187-190.
[Terragni 2008] Terragni, J.; Graham, J.R.; Adams, K.W.; Schaffer, M.E.; Tullai, J.W.; Cooper, G.M. Phosphatidylinositol 3-kinase signaling in proliferating cells maintains an anti-apoptotic transcriptional program mediated by inhibition of FOXO and non-canonical activation of NFkappaB transcription factors (2008), BMC Cell Biol., 9, 6.
[Opel 2008] Opel, D.; Westhoff, M.A.; Bender, A.; Braun, V.; Debatin, K.M.; Fulda, S. Phosphatidylinositol 3-kinase inhibition broadly sensitizes glioblastoma cells to death receptor- and drug-induced apoptosis (2008), Cancer Res., 68, 6271-6280.
[Schnell 2008] Schnell, C.R.; Stauffer, F.; Allegrini, P.R.; OReilly, T.; McSheehy, P.M.; Dartois, C.; Stumm, M.; Cozens, R.; Littlewood-Evans, A.; Garcia-Echeverria, C.; Maira, S.M. Effects of the dual phosphatidylinositol 3-kinase/mammalian target of rapamycin inhibitor NVP-BEZ235 on the tumor vasculature: implications for clinical imaging (2008), Cancer Res., 68, 6598-6607.
[Kawaguchi 2007] Kawaguchi, W.; Itamochi, H.; Kigawa, J.; Kanamori, Y.; Oishi, T.; Shimada, M.; Sato, S.; Shimogai, R.; Sato, S.; Terakawa, N. Simultaneous inhibition of the mitogen-activated protein kinase kinase and phosphatidylinositol 3-kinase pathways enhances sensitivity to paclitaxel in ovarian carcinoma (2007), Cancer Sci., 98, 2002-2008.
[Qureshi 2007] Qureshi, H.Y.; Ahmad, R.; Sylvester, J.; Zafarullah, M. Requirement of phosphatidylinositol 3-kinase/Akt signaling pathway for regulation of tissue inhibitor of metalloproteinases-3 gene expression by TGF-beta in human chondrocytes (2007), Cell. Signal., 19, 1643-1651.
[Sabnis 2007] Sabnis, G.; Goloubeva, O.; Jelovac, D.; Schayowitz, A.; Brodie, A. Inhibition of the phosphatidylinositol 3-kinase/Akt pathway improves response of long-term estrogen-deprived breast cancer xenografts to antiestrogens (2007), Clin. Cancer Res., 13, 2751-2757.
[Uchida 2007] Uchida, M.; Iwase, M.; Takaoka, S.; Yoshiba, S.; Kondo, G.; Watanabe, H.; Ohashi, M.; Nagumo, M.; Shintani, S. Enhanced susceptibility to tumor necrosis factor-related apoptosis-inducing ligand-mediated apoptosis in oral squamous cell carcinoma cells treated with phosphatidylinositol 3-kinase inhibitors (2007), Int. J. Oncol., 30, 1163-1171.
[Iwase 2007] Iwase, M.; Yoshiba, S.; Uchid, M.; Takaoka, S.; Kurihara, Y.; Ito, D.; Hatori, M.; Shintani, S. Enhanced susceptibility to apoptosis of oral squamous cell carcinoma cells subjected to combined treatment with anticancer drugs and phosphatidylinositol 3-kinase inhibitors (2007), Int. J. Oncol., 31, 1141-1147.
[Pan 2007] Pan, M.H.; Lin, C.C.; Lin, J.K.; Chen, W.J. Tea polyphenol (-)-epigallocatechin 3-gallate suppresses heregulin-beta1-induced fatty acid synthase expression in human breast cancer cells by inhibiting phosphatidylinositol 3-kinase/Akt and mitogen-activated protein kinase cascade signaling (2007), J. Agric. Food Chem., 55, 5030-5037.
[Tsoyi 2008] Tsoyi, K.; Park, H.B.; Kim, Y.M.; Chung, J.I.; Shin, S.C.; Lee, W.S.; Seo, H.G.; Lee, J.H.; Chang, K.C.; Kim, H.J. Anthocyanins from black soybean seed coats inhibit UVB-induced inflammatory cylooxygenase-2 gene expression and PGE2 production through regulation of the nuclear factor-kappaB and phosphatidylinositol 3-kinase/Akt pathway (2008), J. Agric. Food Chem., 56, 8969-8974.
[Tzatsos 2007] Tzatsos, A.; Tsichlis, P.N. Energy depletion inhibits phosphatidylinositol 3-kinase/Akt signaling and induces apoptosis via AMP-activated protein kinase-dependent phosphorylation of IRS-1 at Ser-794 (2007), J. Biol. Chem., 282, 18069-18082.
[Havasi 2008] Havasi, A.; Li, Z.; Wang, Z.; Martin, J.L.; Botla, V.; Ruchalski, K.; Schwartz, J.H.; Borkan, S.C. Hsp27 inhibits Bax activation and apoptosis via a phosphatidylinositol 3-kinase-dependent mechanism (2008), J. Biol. Chem., 283, 12305-12313.
[Lindemann 2008] Lindemann, M.J.; Hu, Z.; Benczik, M.; Liu, K.D.; Gaffen, S.L. Differential regulation of the IL-17 receptor by gammac cytokines: inhibitory signaling by the phosphatidylinositol 3-kinase pathway (2008), J. Biol. Chem., 283, 14100-14108.
[Mostefai 2008] Mostefai, H.A.; Agouni, A.; Carusio, N.; Mastronardi, M.L.; Heymes, C.; Henrion, D.; Andriantsitohaina, R.; Martinez, M.C. Phosphatidylinositol 3-kinase and xanthine oxidase regulate nitric oxide and reactive oxygen species productions by apoptotic lymphocyte microparticles in endothelial cells (2008), J. Immunol., 180, 5028-5035.
[Popa-Nita 2007] Popa-Nita, O.; Rollet-Labelle, E.; Thibault, N.; Gilbert, C.; Bourgoin, S.G.; Naccache, P.H. Crystal-induced neutrophil activation. IX. Syk-dependent activation of class Ia phosphatidylinositol 3-kinase (2007), J. Leukoc. Biol., 82, 763-773.
[Ren 2007] Ren, M.; Guan, Q.; Zhong, X.; Gong, B.; Sun, Y.; Xin, W.; Guo, J.; Wang, H.; Gao, L.; Zhao, J. Phosphatidylinositol 3-kinase/nuclear factor-kappaB signaling pathway is involved in the regulation of IGF-I on Fas-associated death domain-like interleukin-1-converting enzyme-inhibitory protein expression in cultured FRTL thyroid cells (2007), J. Mol. Endocrinol., 38, 619-625.
[Howes 2007] Howes, A.L.; Chiang, G.G.; Lang, E.S.; Ho, C.B.; Powis, G.; Vuori, K.; Abraham, R.T. The phosphatidylinositol 3-kinase inhibitor, PX-866, is a potent inhibitor of cancer cell motility and growth in three-dimensional cultures (2007), Mol. Cancer Ther., 6, 2505-2514.
[Maira 2008] Maira, S.M.; Stauffer, F.; Brueggen, J.; Furet, P.; Schnell, C.; Fritsch, C.; Brachmann, S.; Chene, P.; De Pover, A.; Schoemaker, K.; Fabbro, D.; Gabriel, D.; Simonen, M.; Murphy, L.; Finan, P.; Sellers, W.; Garcia-Echeverria, C. Identification and characterization of NVP-BEZ235, a new orally available dual phosphatidylinositol 3-kinase/mammalian target of rapamycin inhibitor with potent in vivo antitumor activity (2008), Mol. Cancer Ther., 7, 1851-1863.
[Wang 2007] Wang, X.; Yue, P.; Chan, C.B.; Ye, K.; Ueda, T.; Watanabe-Fukunaga, R.; Fukunaga, R.; Fu, H.; Khuri, F.R.; Sun, S.Y. Inhibition of mammalian target of rapamycin induces phosphatidylinositol 3-kinase-dependent and Mnk-mediated eukaryotic translation initiation factor 4E phosphorylation (2007), Mol. Cell. Biol., 27, 7405-7413.
[Mitchell 2007] Mitchell, C.; Kabolizadeh, P.; Ryan, J.; Roberts, J.D.; Yacoub, A.; Curiel, D.T.; Fisher, P.B.; Hagan, M.P.; Farrell, N.P.; Grant, S.; Dent, P. Low-dose BBR3610 toxicity in colon cancer cells is p53-independent and enhanced by inhibition of epidermal growth factor receptor (ERBB1)-phosphatidyl inositol 3 kinase signaling (2007), Mol. Pharmacol., 72, 704-714.
[Ding 2008] Ding, Y.; Choi, K.J.; Kim, J.H.; Han, X.; Piao, Y.; Jeong, J.H.; Choe, W.; Kang, I.; Ha, J.; Forman, H.J.; Lee, J.; Yoon, K.S.; Kim, S.S. Endogenous hydrogen peroxide regulates glutathione redox via nuclear factor erythroid 2-related factor 2 downstream of phosphatidylinositol 3-kinase during muscle differentiation (2008), Am. J. Pathol., 172, 1529-1541.
[Liu 2010] Liu, H.; Li, H.; Guo, L.; Li, M.; Li, C.; Wang, S.; Jiang, W.; Liu, X.; McNutt, M.A.; Li, G. Mechanisms involved in phosphatidylinositol 3-kinase pathway mediated up-regulation of the mu opioid receptor in lymphocytes (2010), Biochem. Pharmacol., 79, 516-523.
[Wu 2009] Wu, J.; Ding, W.G.; Matsuura, H.; Tsuji, K.; Zang, W.J.; Horie, M. Inhibitory actions of the phosphatidylinositol 3-kinase inhibitor LY294002 on the human Kv1.5 channel (2009), Br. J. Pharmacol., 156, 377-387.
[Sarveswaran 2009] Sarveswaran, S.; Myers, C.E.; Ghosh, J. MK591, a leukotriene biosynthesis inhibitor, induces apoptosis in prostate cancer cells: Synergistic action with LY294002, an inhibitor of phosphatidylinositol 3'-kinase (2009), Cancer Lett., 291, 167-176.
[Eichhorn 2008] Eichhorn, P.J.; Gili, M.; Scaltriti, M.; Serra, V.; Guzman, M.; Nijkamp, W.; Beijersbergen, R.L.; Valero, V.; Seoane, J.; Bernards, R.; Baselga, J. Phosphatidylinositol 3-kinase hyperactivation results in lapatinib resistance that is reversed by the mTOR/phosphatidylinositol 3-kinase inhibitor NVP-BEZ235 (2008), Cancer Res., 68, 9221-9230.
[Baryawno 2010] Baryawno, N.; Sveinbjoernsson, B.; Eksborg, S.; Chen, C.S.; Kogner, P.; Johnsen, J.I. Small-molecule inhibitors of phosphatidylinositol 3-kinase/Akt signaling inhibit Wnt/beta-catenin pathway cross-talk and suppress medulloblastoma growth (2010), Cancer Res., 70, 266-276.
[Zhao 2010] Zhao, L.; Vogt, P.K. Hot-spot mutations in p110alpha of phosphatidylinositol 3-kinase (PI3K): Differential interactions with the regulatory subunit p85 and with RAS (2010), Cell Cycle, 9, 596-600.
[Montenegro 2009] Montenegro, D.E.; Franklin, T.; Moscinski, L.C.; Zuckerman, K.S.; Hu, X.T. TGFbeta inhibits GM-CSF-induced phosphorylation of ERK and MEK in human myeloid leukaemia cell lines via inhibition of phosphatidylinositol 3-kinase (PI3-k) (2009), Cell Prolif., 42, 1-9.
[Kang 2010] Kang, M.H.; Kim, J.S.; Seo, J.E.; Oh, S.C.; Yoo, Y.A. BMP2 accelerates the motility and invasiveness of gastric cancer cells via activation of the phosphatidylinositol 3-kinase (PI3K)/Akt pathway (2010), Exp. Cell Res., 316, 24-37.
[Rivard 2009] Rivard, N. Phosphatidylinositol 3-kinase: a key regulator in adherens junction formation and function (2009), Front. Biosci., 14, 510-522.
[Kinoshita 2008] Kinoshita, H.; Matsuda, N.; Kaba, H.; Hatakeyama, N.; Azma, T.; Nakahata, K.; Kuroda, Y.; Tange, K.; Iranami, H.; Hatano, Y. Roles of phosphatidylinositol 3-kinase-Akt and NADPH oxidase in adenosine 5-triphosphate-sensitive K+ channel function impaired by high glucose in the human artery (2008), Hypertension, 52, 507-513.
[Wang 2009] Wang, J.; Rajput, A.; Kan, J.L.; Rose, R.; Liu, X.Q.; Kuropatwinski, K.; Hauser, J.; Beko, A.; Dominquez, I.; Sharratt, E.A.; Brattain, L.; Levea, C.; Sun, F.L.; Keane, D.M.; Gibson, N.W.; Brattain, M.G. Knockdown of Ron kinase inhibits mutant phosphatidylinositol 3-kinase and reduces metastasis in human colon carcinoma (2009), J. Biol. Chem., 284, 10912-10922.
[Scholl 2008] Scholl, S.; Bondeva, T.; Liu, Y.; Clement, J.H.; Hoeffken, K.; Wetzker, R. Additive effects of PI3-kinase and MAPK activities on NB4 cell granulocyte differentiation: potential role of phosphatidylinositol 3-kinase gamma (2008), J. Cancer Res. Clin. Oncol., 134, 861-872.
[McLaughlin 2008] McLaughlin, N.J.; Banerjee, A.; Khan, S.Y.; Lieber, J.L.; Kelher, M.R.; Gamboni-Robertson, F.; Sheppard, F.R.; Moore, E.E.; Mierau, G.W.; Elzi, D.J.; Silliman, C.C. Platelet-activating factor-mediated endosome formation causes membrane translocation of p67phox and p40phox that requires recruitment and activation of p38 MAPK, Rab5a, and phosphatidylinositol 3-kinase in human neutrophils (2008), J. Immunol., 180, 8192-8203.
[Lau 2008] Lau, C.; Wang, X.; Song, L.; North, M.; Wiehler, S.; Proud, D.; Chow, C.W. Syk associates with clathrin and mediates phosphatidylinositol 3-kinase activation during human rhinovirus internalization (2008), J. Immunol., 180, 870-880.
[Ayral-Kaloustian 2009] Ayral-Kaloustian, S.; Gu, J.; Lucas, J.; Cinque, M.; Gaydos, C.; Zask, A.; Chaudhary, I.; Wang, J.; Di, L.; Young, M.; Ruppen, M.; Mansour, T.S.; Gibbons, J.J.; Yu, K. Hybrid inhibitors of phosphatidylinositol 3-kinase (PI3K) and the mammalian target of rapamycin (mTOR): design, synthesis, and superior antitumor activity of novel wortmannin-rapamycin conjugates (2009), J. Med. Chem., 53, 452-459.
[Pereira 2008] Pereira, R.I.; Leitner, J.W.; Erickson, C.; Draznin, B. Pioglitazone acutely stimulates adiponectin secretion from mouse and human adipocytes via activation of the phosphatidylinositol 3-kinase (2008), Life Sci., 83, 638-643.
[Itakura 2008] Itakura, E.; Kishi, C.; Inoue, K.; Mizushima, N. Beclin 1 forms two distinct phosphatidylinositol 3-kinase complexes with mammalian Atg14 and UVRAG (2008), Mol. Biol. Cell, 19, 5360-5372.
[Fernandes 2009] Fernandes, A.F.; Bian, Q.; Jiang, J.K.; Thomas, C.J.; Taylor, A.; Pereira, P.; Shang, F. Proteasome inactivation promotes p38 mitogen-activated protein kinase-dependent phosphatidylinositol 3-kinase activation and increases interleukin-8 production in retinal pigment epithelial cells (2009), Mol. Biol. Cell, 20, 3690-3699.
[Hu 2008] Hu, J.; Xia, X.; Cheng, A.; Wang, G.; Luo, X.; Reed, M.F.; Fojo, T.; Oetting, A.; Gong, J.; Yen, P.M. A peptide inhibitor derived from p55PIK phosphatidylinositol 3-kinase regulatory subunit: a novel cancer therapy (2008), Mol. Cancer Ther., 7, 3719-3728.
[Akashi 2009] Akashi, T.; Yamori, T. Proteomic analysis of phosphoproteins sensitive to a phosphatidylinositol 3-kinase inhibitor, ZSTK474, by using SELDI-TOF MS (2009), Proteome Sci., 7, 14.
[Marwick 2010] Marwick, J.A.; Chung, K.F.; Adcock, I.M. Phosphatidylinositol 3-kinase isoforms as targets in respiratory disease (2010), Ther. Adv. Respir. Dis., 2009, 1-16.
[Chan 2009] Chan, G.; Bivins-Smith, E.R.; Smith, M.S.; Yurochko, A.D. NF-kappaB and phosphatidylinositol 3-kinase activity mediates the HCMV-induced atypical M1/M2 polarization of monocytes (2009), Virus Res., 144, 329-333.
[Karam 2012] Karam, M.; Lassarre, C.; Legay, C.; Ricort, J.M. Phosphatidylinositol 3-kinase and protein kinase D1 specifically cooperate to negatively regulate the insulin-like growth factor signaling pathway (2012), Biochim. Biophys. Acta, 1823, 558-569.
[Zheng 2010] Zheng, W.; Gorre, N.; Shen, Y.; Noda, T.; Ogawa, W.; Lundin, E.; Liu, K. Maternal phosphatidylinositol 3-kinase signalling is crucial for embryonic genome activation and preimplantation embryogenesis (2010), EMBO Rep., 11, 890-895.
[Wu 2010b] Wu, Y.; Tan, H.; Shui, G.; Bauvy, C.; Huang, Q.; Wenk, M.; Ong, C.; Codogno, P.; Shen, H. Dual role of 3-methyladenine in modulation of autophagy via different temporal patterns of inhibition on class I and III phosphoinositide 3-kinase (2010), J. Biol. Chem., 285, 10850-10861.
[Venkatareddy 2016] Venkatareddy, M.; Verma, R.; Kalinowski, A.; Patel, S.R.; Shisheva, A.; Garg, P. Distinct requirements for vacuolar protein sorting 34 downstream effector phosphatidylinositol 3-phosphate 5-kinase in podocytes versus proximal tubular cells (2016), J. Am. Soc. Nephrol., 27, 2702-2719.
[Mirzaa 2015] Mirzaa, G.M.; Conti, V.; Timms, A.E.; Smyser, C.D.; Ahmed, S.; Carter, M.; Barnett, S.; Hufnagel, R.B.; Goldstein, A.; Narumi-Kishimoto, Y.; Olds, C.; Collins, S.; Johnston, K.; Deleuze, J.F.; Nitschke, P.; Friend, K.; Harris, C.; Goetsch, A.; Martin, B.; Boyle, E.A.; Parrini, E.; Mei, D.; Tattini, L.; Slavotinek, A.; Blair, E.; Barnett, C.; Shendure, J.; Chelly, J.; Dobyns, W.B.; Guerrini, R. Characterisation of mutations of the phosphoinositide-3-kinase regulatory subunit, PIK3R2, in perisylvian polymicrogyria: a next-generation sequencing study (2015), Lancet Neurol., 14, 1182-1195.
[Burrows 2016] Burrows, N.; Williams, J.; Telfer, B.A.; Resch, J.; Valentine, H.R.; Fitzmaurice, R.J.; Eustace, A.; Irlam, J.; Rowling, E.J.; Hoang-Vu, C.; West, C.M.; Brabant, G.; Williams, K.J. Phosphatidylinositide 3-kinase (PI3K) and PI3K-related kinase (PIKK) activity contributes to radioresistance in thyroid carcinomas (2016), Oncotarget, 7, 63106-63123.
[Backer 2016] Backer, J.M. The intricate regulation and complex functions of the Class III phosphoinositide 3-kinase Vps34 (2016), Biochem. J., 473, 2251-2271 .